Kinetic measurements of one enzymatic reaction
Homo sapiens: palmitoyl-CoA hydrolase (EC 3.1.2.2), THEM4 (Q5T1C6). Source: The Akt C-terminal modulator protein is an acyl-CoA thioesterase of the Hotdog-Fold family (PMID 19453107).
  - forward direction
  values for mutant delta39 C-terminal His6-tag, pH 7.5, 25.0 °C: Km(Succinyl-CoA) 0.00015 M, kcat(Succinyl-CoA) 0.1 s^-1, kcat/Km(Succinyl-CoA) 650 M^-1 s^-1
Homo sapiens: palmitoyl-CoA hydrolase (EC 3.1.2.2), ACOT4 (Q8N9L9). Source: Analysis of the mouse and human acyl-CoA thioesterase (ACOT) gene clusters shows that convergent, functional evolution results in a reduced number of human peroxisomal ACOTs (PMID 16940157).
  - forward direction; tissue liver; recombinant; pH 7.4; Km(Succinyl-CoA) 1.4e-05 M, Vmax 9.683e-06 mol s^-1 g^-1
Sus scrofa: succinate---CoA ligase (GDP-forming) (EC 6.2.1.4).
  - forward direction; rate law Michaelis-Menten; pH 7.4; concentration(Succinyl-CoA) 5e-05 M, concentration(Arsenate) 0.0002 to 0.002 M, concentration(Mg2+) 0.01 M, Km(Arsenate) 0.00139 ± 0.00017 M
  - forward direction; rate law Competitive inhibition; pH 7.4; Km(Arsenate) 0.00172 ± 7e-05 M, concentration(Arsenate) 0.0002 to 0.002 M, concentration(Succinyl-CoA) 5e-05 M, concentration(Mg2+) 0.01 M, concentration(Phosphate) 1e-05 M, Ki(Phosphate) 3e-05 M
  - forward direction; rate law Competitive inhibition; pH 7.4; concentration(Arsenate) 0.0002 to 0.002 M, concentration(Succinyl-CoA) 5e-05 M, Ki(Phosphate) 3e-05 M, concentration(Phosphate) 5e-05 M, Km(Arsenate) 0.0028 ± 0.00084 M, concentration(Mg2+) 0.01 M
  - forward direction; rate law Michaelis-Menten; pH 7.4; Km(Arsenate) 0.0007 ± 0.00012 M, concentration(Mg2+) 0.01 M, concentration(Succinyl-CoA) 5e-05 M, concentration(Arsenate) 0.00067 to 0.002 M
  - forward direction; rate law Competitive inhibition; pH 7.4; concentration(Arsenate) 0.00067 to 0.002 M, concentration(GTP) 2.5e-06 M, Km(Arsenate) 0.00043 ± 0.0001 M, Ki(GTP) 5e-06 M, concentration(Succinyl-CoA) 5e-05 M, concentration(Mg2+) 0.01 M
  - forward direction; rate law Competitive inhibition; pH 7.4; Km(Arsenate) 0.00071 ± 0.00021 M, Ki(GTP) 5e-06 M, concentration(Succinyl-CoA) 5e-05 M, concentration(GTP) 5e-06 M, concentration(Arsenate) 0.00067 to 0.002 M, concentration(Mg2+) 0.01 M
  - forward direction; rate law Competitive inhibition; pH 7.4; Ki(GTP) 5e-06 M, concentration(Succinyl-CoA) 5e-05 M, concentration(Mg2+) 0.01 M, concentration(Arsenate) 0.00067 to 0.002 M, concentration(GTP) 1e-05 M, Km(Arsenate) 0.00131 ± 0.00041 M
  - forward direction; rate law Michaelis-Menten; pH 7.4; concentration(Mg2+) 0.01 M, concentration(Succinyl-CoA) 5e-05 M, concentration(Arsenate) 0.00015 to 0.002 M, Km(Arsenate) 0.00099 ± 0.00017 M
  - forward direction; rate law Competitive inhibition; pH 7.4; concentration(Succinyl-CoA) 5e-05 M, Ki(GDP) 0.0004 M, Km(Arsenate) 0.00116 ± 0.00015 M, concentration(Mg2+) 0.01 M, concentration(Arsenate) 0.00015 to 0.002 M, concentration(GDP) 0.0001 M
  - forward direction; rate law Competitive inhibition; pH 7.4; concentration(Succinyl-CoA) 5e-05 M, concentration(Arsenate) 0.00015 to 0.002 M, Km(Arsenate) 0.00037 ± 0.0001 M, Ki(GDP) 0.0004 M, concentration(Mg2+) 0.01 M, concentration(GDP) 0.0002 M
  - forward direction; rate law Michaelis-Menten; pH 7.4; concentration(Arsenate) 0.0002 to 0.001 M, concentration(Mg2+) 0.01 M, Km(Arsenate) 0.00066 ± 0.00012 M, concentration(Succinyl-CoA) 5e-05 M
  - forward direction; rate law Inhibition; pH 7.4; concentration(Succinate) 0.07 M, concentration(Mg2+) 0.01 M, concentration(Succinyl-CoA) 5e-05 M, Ki(Succinate) 0.01 M, concentration(Arsenate) 0.0002 to 0.001 M, Km(Arsenate) 0.00077 ± 0.00017 M

Reaction: H2O + Succinyl-CoA <-> Coenzyme A + Succinate (SABIO-RK)